OTUD5 (Homo sapiens): relations recorded in Comparative Toxicogenomics Database
This database curates links between chemicals and genes. Its gene-to-gene pairs are inferred by rule, often only because both genes are linked to the same chemical, so the cited papers may not show a direct effect.

OTUD5 has its expression controlled by PPARA [PMID 19710929]; TP53 [PMID 19946333].
OTUD5 is affected by (+)-catechin [PMID 24763279]; CGP 52608 [PMID 28238834]; FR900359 [PMID 37730182]; Licochalcone B [PMID 33647349]; N(alpha)-methyl-L-tryptophan [PMID 31054353]; Zinc deficiency [PMID 22171008]; aflatoxin B1 [PMID 27153756]; all-trans-retinoic acid [PMID 23724009]; benzo[a]pyrene [PMID 27901495]; bisphenol A [PMID 33376534]; caffeine [PMID 35688186]; coumarin [PMID 35688186]; doxorubicin [PMID 29803840]; methotrexate [PMID 24449571]; ozone [PMID 35430440]; pirinixic acid [PMID 19710929]; quercetin [PMID 35688186]; urethane [PMID 28818685].
OTUD5 is in a complex with RORA.